Organism: Homo sapiens
Source: miRTarBase
Content: experimentally tested microRNA to target interactions; genes are those of the organism named

Repressed targets with strong evidence (28):
- SULF1 (sulfatase 1): Luciferase reporter assay, Microarray, qRT-PCR; PMID 32866261
- MYC (MYC proto-oncogene, bHLH transcription factor): Immunoblot, Luciferase reporter assay, qRT-PCR; PMID 21242960
- CDK6 (cyclin dependent kinase 6): Luciferase reporter assay, qRT-PCR, Western blot; PMID 23333942
- IRAK4 (interleukin 1 receptor associated kinase 4): Luciferase reporter assay, Western blotting, Microarray, qRT-PCR, GFP reporter assay; PMID 33261009
- VIM (vimentin): Luciferase reporter assay, qRT-PCR, Western blot (site CCUUUCUGCAGUUUUUCAGGAG, CCUUUCUGCAGUUUUAGUCCUG); Flow, qRT-PCR, Western blot; PMID 24555885, 23135265
- ODC1 (ornithine decarboxylase 1): Luciferase reporter assay, Western blotting, qRT-PCR (site AGCUGUUAACUGCAAGUUUAGC); PMID 36457036
- CYP19A1 (cytochrome P450 family 19 subfamily A member 1): Luciferase reporter assay (site GCTATTCTCCCAATATCCAGT, AGTGAACACCCAACCTCCACT); PMID 21846797
- TGFB2 (transforming growth factor beta 2): Flow, Luciferase reporter assay, qRT-PCR, Western blot (site AAAAGGGGAAAAAAGUCCAGG); PMID 27855367
- GOLT1A (golgi transport 1A): Luciferase reporter assay, qRT-PCR; PMID 26255816
- WNT10A (Wnt family member 10A): Immunofluorescence, Luciferase reporter assay, qRT-PCR, Western blot (site GTCTGCAATCACCGGACAGTCCAGA); Luciferase reporter assay, Western blotting, Immunohistochemistry (IHC), qRT-PCR; PMID 27832641, 32829178
- MNT (MAX network transcriptional repressor): Luciferase reporter assay, Western blotting, Microarray, qRT-PCR, GFP reporter assay; PMID 33261009
- IGF1R (insulin like growth factor 1 receptor): Luciferase reporter assay (site GCUCUUAAGUCCAGUAGAUUAC, GCUCUUAACGUCGUAGAUUAC); Luciferase reporter assay, westernblotting, qrt-pcr; PMID 23625957, 32754282
- GALNT7 (polypeptide N-acetylgalactosaminyltransferase 7): GFP reporter assay, Luciferase reporter assay, Western blot (site AGACAGUACCUAUUAGGAA, AGACAGUACCUAUUUCCUA); PMID 19844573
- MSC (musculin): Luciferase reporter assay (site CCUGCUAUCUGAGUCCAGU, CCUGCUAUCUGUCAGGUGU); PMID 21471220
- GRB2 (growth factor receptor bound protein 2): Luciferase reporter assay (site UAAGUUAAAGGCAGUCCAGAGCUUUUCAGCCAA); Luciferase reporter assay (site UAAAGAUAGUCCAGAGCUUUUC, UAAAGAUAACGUCGAGCUUUUC); PMID 23447532, 23625957
- KSR1 (kinase suppressor of ras 1): Luciferase reporter assay (site GUCCUGGAGUCCAGUAAUCCAA, GUCCUGGAACGUAGUAAUCCAA); PMID 23625957
- TUSC2 (tumor suppressor 2, mitochondrial calcium regulator): Reporter assay; PMID 18077375, 19935707
- SLC7A11 (solute carrier family 7 member 11): Luciferase reporter assay, Western blotting, qRT-PCR, In situ hybridization (site GCUGGGUCCAGGUCCAAGUG); PMID 33116120
- VEGFA (vascular endothelial growth factor A): Luciferase reporter assay, qRT-PCR, Western blot; PMID 23333942
- PGR (progesterone receptor): qRT-PCR, Luciferase reporter assay, Western blot; PMID 25150622
- NPNT (nephronectin): GFP reporter assay, Luciferase reporter assay, Western blot (site AUCAGGCCUAGGGCACCUCG, GGGCACCUCGCGGCCGCCAGG); PMID 19844573
- GLI3 (GLI family zinc finger 3): Luciferase reporter assay (site CAGAAUCAGAGAUCCAG, UCUGUUGUGGCAGUCCAG); PMID 27001906
- MAPK1 (mitogen-activated protein kinase 1): Luciferase reporter assay (site AUUCUUCAGUCCAGAGAGUUCT, AUUCUUCAACGUCGAGAGUUCT); Luciferase reporter assay, qRT-PCR, Western blot (site 5'AAUUUCUUCAGUCCAGA3', 5'AAUUUCUUCUCAGGUCA3'); PMID 23625957, 24139413
- RUNX1 (RUNX family transcription factor 1): Luciferase reporter assay, qRT-PCR, Western blot, Microarray; PMID 26749280
- FOXQ1 (forkhead box Q1): Luciferase reporter assay, Western blotting, qRT-PCR (site AGUAUUUAAACUUAGUCCAGG); PMID 36457036
- SORT1 (sortilin 1): Luciferase reporter assay, ChIP-seq; PMID 32226531
- SUFU (SUFU negative regulator of hedgehog signaling): Reporter assay; Reporter assay, westernblotting, qrt-pcr; PMID 18077375, 33759282, 19935707
- TOB2 (transducer of ERBB2, 2): Immunoblot, Luciferase reporter assay, qRT-PCR (site GUCCAGAUAGUCCAGA); PMID 21242960

Weak evidence from CLASH, PMID 23622248 (102):
YWHAZ NLGN2 TXNIP TRAFD1 ZNF239 BPTF H3C10 CPT2 RELCH FOXRED2 OXSR1 MLX CSTF3 PCCB RPS7 EEF1B2 NME4 HSPA1B NDFIP2 EDARADD FLNA ZNF473 ATP5MK DYRK2 TCP1
RNPS1 SEC31A OCRL KDM5C CPNE1 PML ENO1 WNK1 PSMA3 AGK RBAK CYB5R3 FNDC3B ALDOB TSEN2 UBA52 EIF4H MLF1 H2BC5 VPS13C PHACTR2 ZNHIT3 TRA2B E2F5 TRAF1
AGO1 SOD1 NDFIP1 ECH1 ZNF100 VMA12 RTN3 PTMA RABEP2 SIRAL2 STXBP1 STXBP3 HIC2 DHX15 LDHA KLF14 PTBP1 ASB16-AS1 TIGD1 KLF10 ACTB B4GALNT3 ACSL4 KREMEN1 SREBF1
NOLC1 STARD7 CCND2 CPSF7 BLOC1S3 MXD4 SLC22A23 SLC25A2 KPNA6 GOLGA8B CASC3 DVL1 BYSL MRPL37 PNISR FOXC1 ACAP2 TTC28 DCTN4 CEP164 NDE1 BRWD3 HSP90AA1 CHCHD4 ERRFI1
ID2 KLHL15

Weak evidence from Flow, PMID 26166761 (1):
GZMB

Weak evidence from HITS-CLIP, PMID 19536157 (5):
HIPK3, WDR33, PPARGC1B, DCTPP1, RCC2

Weak evidence from HITS-CLIP, PMID 23313552 (3):
ACACA, LGSN, P4HB

Weak evidence from HITS-CLIP, PMID 23824327 (2):
MYRF, NDST1

Weak evidence from HITS-CLIP, PMID 27418678 (2):
CELF4, IGDCC3

Weak evidence from HITS-CLIP, PMID 28735896 (1):
- DPY19L3 (dpy-19 like C-mannosyltransferase 3)

Weak evidence from PAR-CLIP, PMID 20371350 (2):
WTAP, CACNG8

Weak evidence from PAR-CLIP, PMID 21572407 (2):
AKT1, RAP1B

Weak evidence from PAR-CLIP, PMID 22012620 (7):
PRKD2, ESYT2, SPA17, ARGFX, HAUS3, ARL8B, CYP20A1

Weak evidence from PAR-CLIP, PMID 22291592 (1):
KCNJ6

Weak evidence from PAR-CLIP, PMID 23446348 (1):
TXNL1

Weak evidence from PAR-CLIP, PMID 23592263 (2):
ZNF609, REST

Weak evidence from PAR-CLIP, PMID 26701625 (2):
LMNB2 YY1

Weak evidence from PAR-CLIP, PMID 27292025 (2):
CAB39, RDH11

Weak evidence from Sequencing, PMID 20371350 (10):
C3orf38 CHAMP1 CMTM6 DCLRE1B DDX39A GMEB2 IGF2BP1 LAMP1 VPS37B ZBTB14

microRNA: hsa-miR-378a-3p
